GPIb (GPIb [plasma membrane])
Signalling relations curated in SPIKE. Organism: Homo sapiens.
Generated from Reactome GPIb__plasma_membrane_1. Matched to Reactome GPIb [platelet alpha granule membrane]. Matched to Reactome GPIb heterodimer [plasma membrane]

- Complex with members: GP1BB, GP1BA